Reaction: NAD+ + H2O + 4-Sulfobenzaldehyde <-> NADH + H+ + 4-Sulfobenzoate (SABIO-RK)